fasn-1, Protein FASN-1 (Caenorhabditis elegans)

Lipid-related gene in the LIPID MAPS Proteome Database (LMP007845). Gene ID 172715. UniProt P91871.

Synonyms: CELE_F32H2.5
Similarity: Contains acyl carrier domain.
GO function: 3-hydroxypalmitoyl-[acyl-carrier-protein] dehydratase activity (IEA); 3-oxoacyl-[acyl-carrier-protein] reductase (NADPH) activity (IEA); 3-oxoacyl-[acyl-carrier-protein] synthase activity (IEA); [acyl-carrier-protein] S-acetyltransferase activity (IEA); [acyl-carrier-protein] S-malonyltransferase activity (IEA); enoyl-[acyl-carrier-protein] reductase (NADPH, B-specific) activity (IEA); myristoyl-[acyl-carrier-protein] hydrolase activity (IEA); oleoyl-[acyl-carrier-protein] hydrolase activity (IEA); palmitoyl-[acyl-carrier-protein] hydrolase activity (IEA); zinc ion binding (IEA)
GO process: biosynthetic process (IEA)
Domains: Acyl carrier protein-like; Acyl transferase; Acyl transferase domain; Acyl transferase/acyl hydrolase/lysophospholipase; Alcohol dehydrogenase, C-terminal; Alpha/Beta hydrolase fold; Beta-ketoacyl synthase, C-terminal; Beta-ketoacyl synthase, N-terminal; Beta-ketoacyl synthase, active site; Fatty acid synthase, domain 2; GroES (chaperonin 10)-like; Malonyl-CoA ACP transacylase, ACP-binding; NAD(P)-binding domain; Polyketide synthase, enoylreductase domain; Short-chain dehydrogenase/reductase SDR; Thioesterase; Thiolase-like; Thiolase-like, subgroup